Regulon: Lp_2742 regulon
Organism: Lactobacillus fermentum IFO 3956
Source: RegPrecise 3
Regulator type: Transcription factor
Size: 3 genes in 1 operons
Method: comparative genomics reconstruction; positions are relative to the first gene's start codon
Biological process: Multidrug efflux; Multidrug resistance
Regulator family: GntR/Others
Regulator locus tag: LAF_1400
Regulog: Lp_2742 - Lactobacillaceae

Regulated operons:
Operon lp_2742-lp_2743-lp_2744
  Site: TTAGTTACACAAGTAATTAA at -48 (score 6.7)
  lp_2742 (LAF_1400): Transcriptional regulator, GntR family
  lp_2743 (LAF_1399): ABC-type multidrug transport system, ATPase component
  lp_2744 (LAF_1398): ABC-type multidrug transport system, permease component
